Automatic matches of the figure's words to Homo sapiens gene names (unchecked): EDA, SDHB, FXN, PRKG1

Caption: Microarray analysis and targeted mutagenesis studies in an ascending UTI model both point to roles for glycolysis, oxidative pentose phosphate pathway (PPP), Entner-Doudoroff pathway (E–D), and both oxidative and branched/reductive TCA cycles during infection, while gluconeogenesis appears to be dispensable. Induction and requirement of gdhA suggests a low carbon-to-nitrogen ratio. Gene names in red were induced in vivo compared to broth culture as detected by microarray analysis; gene names in black were not differentially regulated while names in purple were repressed. An “X” over a pathway indicates a targeted mutant was assessed in cochallenge, with a red X indicating the mutant was outcompeted and a purple X indicating no fitness defect. Interestingly, a different picture emerges from Tn-Seq in a CAUTI model, where a catheter remains in the bladder. Here, gluconeogenesis contributes to fitness instead of glycolysis, and ammonia uptake relies on glnA instead of gdhA. During coinfection with Providencia stuartii in the CAUTI model, gluconeogenesis remains important, and PPP, E–D, and the oxidative TCA cycle are once again contributors to fitness. Figure adapted from (), (), and ().
Paper: Pathogenesis of Proteus mirabilis Infection. Chelsie E. Armbruster, et al. EcoSal Plus. ;8(1):10.1128/ecosalplus.ESP-0009-2017. PMC5880328, F35
Pathway figure: Pathogenesis of Proteus mirabilis Infection
